TSNAX (translin-associated factor X)
Signalling relations curated in SPIKE. Organism: Homo sapiens.

Upstream: NSMCE2 activates (+) TSNAX by sumoylation [Potts 2005, PMID 16055714]
Interacts with: TSNAX [PMID 15919079]; TSNAX [PMID 15919079]; IKBKE (Y2H) [PMID 17145710]; TSN [PMID 15919079]; MRFAP1L1 (IP) [PMID 16189514]; GADD45G (IP) [PMID 16189514]; PBXIP1 (IP) [PMID 16189514, 16713569]; RALYL (Y2H) [PMID 19447967]